Casini2022 - genome scale metabolic model (iMTD22IC) of Methanothermobacter thermautotrophicus Delta H (BioModels MODEL2211290001): Amino Acids (Glutamate)
Organism: Methanothermobacter thermautotrophicus str. Delta H
2 reactions and 7 genes.

1. Glutamate synthase (F420) (GLUS_F420)
   2-Oxoglutarate + L-Glutamine + reduced coenzyme F420 (8-hydroxy-5-deazaflavin) => 2 L-Glutamate + oxidized coenzyme F420 (8-hydroxy-5-deazaflavin) + Intracellular proton, H+_c  (cytosol)
   Genes: ISG35_00860 and (ISG35_00865 or ISG35_00440) and ISG35_00870 and (ISG35_00875 or ISG35_00435)

2. GltS: Glutamate synthase (ferredoxin) (GLUSfx), EC 1.4.7.1
   2-Oxoglutarate + L-Glutamine + 2 Intracellular proton, H+_c + reduced ferredoxin => 2 L-Glutamate + oxidized ferredoxin  (cytosol)
   Genes: ISG35_07985